CellML model, repository ModelEngineering/ExplorerSB: Mathematical model predicts a critical role for osteoclast autocrine regulation in the control of bone remodeling

Publication: PMID 15234198, PMID 17947010

This CellML model runs in both OpenCell and COR to recreate the published results (figure 2). Where parameters were not defined in the paper they were taken from Lemaire et al. 2004. A force of 10N was applied at day 100 and removed at day 130.
ABSTRACT: Bone is a dynamic living tissue that undergoes continuous adaptation of its mass and structure in response to mechanical and biological environment demands. Studies of bone adaptation have focused on metabolic or mechanical stimulus, but mathematical models of bone adaptation considering both, are not available by now. In this paper, we propose a mathematical model of bone adaptation during a remodeling cycle due to mechanical stimulus with the introduction of osteocytes as mechanotransducers. The model captures qualitatively very well the bone adaptation and cell interactions during the bone remodeling.
The original paper reference is cited below:
Mathematical modeling and analysis of force induced bone growth, Maldonado S, Borchers S, Findeisen R, Allgower F, 2006, Proceedings of the 28th IEEE EMBS Annual International Conference, 1, 3154-3157. PubMed ID: 17947010

Component A_B
  A_B = r_B^2 * pi
Component r_B
  values: r_B = 0.9912 mm, X_c = 0.0009127 pM, X_b = 0.0007282 pM, X_y = 0.0073 pM, k_rB = 1 first order rate constant, k_for = 0.001 mm per day, k_res = 0.01 mm per day
  d(r_B)/dtime = k_for / X_b * xb + 1 / X_y * xy - (k_res / X_c * xc + k_rB * r_B)
Component xy
  values: xy = 0.0073 pM, X_bss = 0.0007282 pM, X_yss = 0.0073 pM, k_byp = 0.1 first order rate constant, k_yd = 1 first order rate constant
  d(xy)/dtime = k_byp * (xb - X_bss) - k_yd * (xy - X_yss)
Component F_sti
  values: k_Fs = 1 mm2 per N, k_y = 1 per pM
  F_sti = F_s * xy / (1 + exp(-(k_Fs * F_s + k_y * xy)))
Component F_s
  F_s = F_a / A_B
  F_a = {10000 if time >= 100 and time < 130; otherwise 100}
Component x_no
  values: x_no = 0.02 pM, X_noe = 0 flux, k_yno = 20000 mm2 day per dyn, k_nod = 1000 first order rate constant
  d(x_no)/dtime = k_yno * F_sti + X_noe - k_nod * x_no
Component x_pge
  values: x_pge = 0.01 pM, X_pgex = 0 flux, k_pged = 100 first order rate constant, k_nopge = 1 first order rate constant, k_ypge = 100 mm2 day per dyn
  d(x_pge)/dtime = k_ypge * F_sti + k_nopge * x_no + X_pgex - k_pged * x_pge
Component x_opg
  values: x_opg = 0.01 pM, k_opgd = 0.35 first order rate constant, k_nopg = 10 first order rate constant
  d(x_opg)/dtime = K_o_p / 1 * pi_c * xr + Io + k_nopg * x_no - k_opgd * x_opg
Component x_kl
  values: x_kl = 0.01 pM, K_l_p = 3e+06, K = 10 pM, k_nokl = 100 first order rate constant, Il = 0 flux, rl = 1000 flux, k1 = 0.01 second order rate constant, k2 = 10 first order rate constant, k3 = 0.00058 second order rate constant, k4 = 0.017 first order rate constant, ko = 0.35 first order rate constant
  d(x_kl)/dtime = rl + Il - (k_nokl * x_no + rl * (1 + k1 / k2 * x_opg + k3 / k4 * K) / (K_l_p * pi_p * xb) * x_kl)
  pi_L = k3 / k4 * K_l_p * pi_p * xb / (1 + k3 * K / k4 + k1 / (k2 * ko) * (K_o_p / 1 / pi_p * xr + Io)) * (1 + Il / rl)
Component xr
  values: xr = 0.0007734 pM, D_R = 0.0007 flux, k_pger = 0.0001 first order rate constant
  d(xr)/dtime = D_R * pi_c + k_pger * x_pge - D_B / pi_c * xr
Component xb
  values: xb = 0.0007282 pM, k_B = 0.189 first order rate constant
  d(xb)/dtime = D_B / pi_c * xr - k_B * xb
Component xc
  values: xc = 0.0009127 pM, D_C = 0.189 flux, D_A = 0.7 first order rate constant
  d(xc)/dtime = D_C * pi_L - D_A * pi_c * xc
Component model_parameters
  values: K_o_p = 200000 picomole per day picomole cells, Io = 0 flux, f0 = 0.05, dB = 0.7 first order rate constant, C_s = 0.005 pM, SP = 250 flux, k5 = 0.02 second order rate constant, k6 = 3 first order rate constant, IP = 0 flux, kP = 86 first order rate constant
  D_B = f0 * dB
  pi_c = (xc + f0 * C_s) / (xc + C_s)
  pi_p = (P + P_0) / (P + P_s)
  P = IP / kP
  P_0 = SP / kP
  P_s = k6 / k5